Organism: Pseudomonas aeruginosa PAO1
Location: Cytoplasmic
Specific function: double-stranded RNA binding

## Gene Ontology
Function: double-stranded RNA binding

Protein: conserved hypothetical protein (PA3199); also called yciO